Complex: MSH2p/MSH6p complex
Organism: Saccharomyces cerevisiae S288C
Source: CYC2008 curated catalogue

Subunits:
1. MSH2
2. MSH6

Method: Co-purification
References: PMID 8816473